# PRK1

Organism: Saccharomyces cerevisiae S288C
Source: Gene Ontology annotations (SGD)

Targets (5):
- SLA1 (S000000103), cytoskeletal protein-binding protein SLA1: target of protein serine/threonine kinase activity, direct assay, PMID 11739778; target of protein serine/threonine kinase activity, direct assay, PMID 17978096
- SCD5 (S000005856), Scd5p: target of protein serine/threonine kinase activity, direct assay, PMID 12956961; target of protein serine/threonine kinase activity, direct assay, PMID 13679512
- YAP1801 (S000001204), Yap1801p: target of protein serine/threonine kinase activity, direct assay, PMID 13679512
- PAN1 (S000001445), actin cytoskeleton-regulatory complex protein PAN1: target of protein serine/threonine kinase activity, direct assay, PMID 13679512; target of protein serine/threonine kinase activity, direct assay, PMID 17978096; target of protein serine/threonine kinase activity, direct assay, PMID 9885245
- ENT1 (S000002320), epsin: target of protein serine/threonine kinase activity, direct assay, PMID 13679512

Regulator gene: S000001357, serine/threonine protein kinase PRK1
